JPH4 (Homo sapiens): relations recorded in Comparative Toxicogenomics Database
Pathway Commons computed the links between genes from records about chemicals. Many just mean that two genes share a chemical or a treatment in the cited papers.

JPH4 has its expression controlled by NOG [PMID 27188386].
JPH4 is affected by Licochalcone B [PMID 33647349]; N(alpha)-methyl-L-tryptophan [PMID 31054353]; S-(1,2-dichlorovinyl)-L-cysteine [PMID 35811015]; acrylamide [PMID 32763439]; aldehyde [PMID 25014914]; all-trans-retinoic acid [PMID 21934132]; benzo[a]pyrene [PMID 27901495]; bisphenol A [PMID 31601247]; butanal [PMID 26079696]; dorsomorphin [PMID 27188386]; entinostat [PMID 27188386]; ethylparaben [PMID 37690743]; fulvestrant [PMID 31601247]; lipopolysaccharide [PMID 35811015]; mercury dibromide [PMID 26272509, 27188386]; niclosamide [PMID 36318118]; p-chloromercuribenzoic acid [PMID 26272509, 27188386]; pentanal [PMID 26079696]; phenylmercury acetate [PMID 26272509, 27188386]; propanal [PMID 26079696]; trichostatin A [PMID 24935251]; urethane [PMID 28818685]; valproic acid [PMID 23179753, 24935251, 25979313, 26272509, 27188386, 29154799].